Caption: Esterases remove n-butyrate from Bu4ManNAc (1a, top) producing tributanoylated derivatives that include 3,4,6-O-Bu3ManNAc (1b) and 1,3,4-O-Bu3ManNAc (1c), two isomers that have significantly different biological activities. Subsequent hydrolysis of the remaining three n-butyrate groups ultimately generates ManNAc, which is the dedicated precursor for sialic acid biosynthesis in mammalian cells, and three additional equivalents of n-butyrate. The net effect of the metabolism of this exemplar SCFA-hexosamine is to produce (i) n-butyrate that modulates gene expression through HDACi activity and (ii) ManNAc that impacts transcription through glycosylation-related mechanisms. In concert, providing a primary motivation of this study, (iii) a recently discovered third mechanism suggests that ‘anti-cancer’ analogs with intact ester-linked SCFA (such as 1b) modulate gene expression by engaging the NF-κB pathway while high flux, non-toxic analogs (such as 1c) do not.
Paper: The Hexosamine Template – A Platform for Modulating Gene Expression and for Sugar-based Drug Discovery. Noha Elmouelhi, et al. J Med Chem. ;52(8):2515-2530. PMC2721157, Figure 1
Pathway figure: Hexosamine Template – A Platform for Modulating Gene Expression and for Sugar-based Drug Discovery
